Pathway figure: Possible role of trans-kingdom small RNAs in plant–virus–vector tritrophic communication
Paper: Antiviral RNA interference in plants: Increasing complexity and integration with other biological processes. Fangfang Li, et al. Plant Commun. 2025 Oct 13;6(10). PMC12546453, F3

Caption: Possible role of trans-kingdom small RNAs in plant–virus–vector tritrophic communication.(A) In virus-infected plant cells, virus-generated siRNAs not only target the viral genome but also regulate host gene expression. Viral infection also activates the plant endogenous small RNA (sRNA) pathway, leading to the accumulation of virus-activated host siRNAs (vasiRNAs), virus-activated host miRNAs (vamiRNAs), and trans-acting siRNAs (tasiRNAs). These infections generate altered endogenous sRNA profiles that primarily fine-tune the expression of endogenous genes through RNA-mediated silencing, and some of them may be redirected to target the viral genome (Matsumura and Kormelink, 2023).(B) Most plant viruses depend on insect vectors for transmission. When feeding on infected plants, these vectors can acquire virus- or host-derived sRNAs. If such sRNAs are cross-kingdom transferred to the insect or to other plants, they may manipulate vector behavior to enhance viral spread, simultaneously triggering plant immune responses (trans-kingdom RNAi). Current findings only partially support this phenomenon in plant–virus–vector interactions, highlighting the need for further mechanistic studies. Image created using BioRender.com, with permission
